Guanabenz
Type: chemical
Organism: Homo sapiens
Identifier: CHEBI:5553

Targets:
1. Guanabenz (chemical) up-regulates the activity of ADRA2A by chemical activation. PMID 9605427
2. Guanabenz (chemical) up-regulates the activity of ADRA2B by chemical activation. PMID 9605427
3. Guanabenz (chemical) up-regulates the activity of ADRA2C by chemical activation. PMID 9605427